One subsystem of iRhto1108C (BioModels MODEL2408140001), a genome-scale metabolic model of an unnamed organism: 19 reactions and 22 genes.
The model assigns no subsystems; reactions are grouped by the KEGG pathway of their KEGG reaction, so a group may be only a fragment of its pathway.

- acetate + ATP + CoA => acetyl-CoA + AMP + diphosphate in the nucleus. acetyl-CoA synthetase (EC 6.2.1.1), encoded by MACS_rt [rt7532] or ACS2,ACS1 [rt6229].
- ATP + glycerone => ADP + dihydroxyacetone phosphate + H+ in the cytoplasm. dihydroxyacetone kinase (EC 2.7.1.29), encoded by DAK2 [rt3901].
- D-fructose 1,6-bisphosphate <=> dihydroxyacetone phosphate + glyceraldehyde 3-phosphate in the cytoplasm. fructose-bisphosphate aldolase (EC 4.1.2.13), encoded by FBA1 [rt7052].
- (S)-malate + NAD <=> H+ + NADH + oxaloacetate in the mitochondrion. malate dehydrogenase (EC 1.1.1.37), encoded by MDH1 [rt2810].
- 3-phosphoglycerate + NAD => 3-phospho-hydroxypyruvate + H+ + NADH in the cytoplasm. phosphoglycerate dehydrogenase (EC 1.1.1.95), encoded by SER33 [rt1147] or GOR1 [rt3683] or SER33,SER3 [rt0717].
- 3-phospho-hydroxypyruvate + L-glutamate => 2-oxoglutarate + 3-phospho-serine in the cytoplasm. phosphoserine transaminase (EC 2.6.1.52), encoded by SER1 [rt7036].
- H2O + 3-phospho-serine => phosphate + L-serine in the cytoplasm. phosphoserine phosphatase (L-serine) (EC 3.1.3.3), encoded by GOR1 [rt3683].
- L-serine + THF <=> L-glycine + H2O + 5,10-methylenetetrahydrofolate in the cytoplasm. glycine hydroxymethyltransferase (EC 2.1.2.1), encoded by SHM2 [rt1299].
- 3-phosphoglycerate <=> 2-phospho-D-glyceric acid in the cytoplasm. phosphoglycerate mutase (EC 5.4.2.1), encoded by rt7057 or GPM1 [rt1542].
- 2-phospho-D-glyceric acid <=> H2O + phosphoenolpyruvate in the cytoplasm. enolase (EC 4.2.1.11), encoded by ENO1 [rt0669].
- S-formylglutathione + H2O <=> formate + glutathione + H+ in the cytoplasm. S-formylglutathione hydralase (EC 3.1.2.12), encoded by YJL068C [rt1276].
- formate + NAD => CO2 + NADH in the cytoplasm. formate dehydrogenase (EC 1.2.1.2), encoded by FDH1 [rt3584].
- acetate + ATP <=> Acetylphosphate + ADP in the cytoplasm. acetate kinase (EC 2.7.2.1, 2.7.2.15), encoded by rt5015.
- (S)-malate + NAD <=> H+ + NADH + oxaloacetate in the cytoplasm. malate dehydrogenase (EC 1.1.1.37), encoded by MDH2 [rt2246].
- glycerone + glyceraldehyde 3-phosphate => formaldehyde + D-xylulose 5-phosphate in the peroxisome. D-Xylulose-5-phosphate:formaldehyde glycolaldehydetransferase, encoded by TKL1_rt [rt7263]. localized to peroxisome predicted by DeepLoc due to PTS signal. However, this is the only transketolase gene in the organism thus the gene encodes transketolase in reductive PPP instead of peroxisomal formaldehyde transketolase. Closed in the default model.
- acetate + ATP + CoA => acetyl-CoA + AMP + diphosphate in the cytoplasm. acetyl-CoA synthetase (EC 6.2.1.1), encoded by MACS_rt [rt7532] or ACS2,ACS1 [rt6229].
- L-serine + THF <=> L-glycine + H2O + 5,10-methylenetetrahydrofolate in the mitochondrion. glycine hydroxymethyltransferase (EC 2.1.2.1), encoded by unknown gene.
- D-fructose 1,6-bisphosphate + H2O => D-fructose 6-phosphate + phosphate in the cytoplasm. fructose-bisphosphatase (EC 3.1.3.11), encoded by FBP1 [rt7055].
- ATP + D-fructose 6-phosphate => ADP + D-fructose 1,6-bisphosphate + H+ in the cytoplasm. phosphofructokinase (f6p) (EC 2.7.1.11), encoded by PFK2 [rt0491] or PFK4_rt [rt0499] or PFK3_rt [rt0495].

Genes: MACS_rt, ACS2,ACS1, DAK2, ENO1, FDH1, FBP1, FBA1, SHM2, MDH1, PFK2, PFK4_rt, PFK3_rt, SER33, GOR1, SER33,SER3, rt7057, GPM1, SER1, YJL068C, rt5015, MDH2, TKL1_rt

Subsystem: Methane metabolism